Organism: Homo sapiens
Source: CollecTRI
Content: signed transcription factor to target gene interactions collected from curated and text-mined resources

Repressed targets (3):
- HOXA5 (homeobox A5): SIGNOR; PMID 26847029
- HOXA7 (homeobox A7): SIGNOR; PMID 26847029
- HOXA9 (homeobox A9): SIGNOR; PMID 26847029

Targets with no sign in the literature, counted as activated by default (4):
- ARID3A (AT-rich interaction domain 3A): IntAct; PMID 27505670
- BMI1 (BMI1 proto-oncogene, polycomb ring finger): IntAct; PMID 27505670
- GLI1 (GLI family zinc finger 1): IntAct; PMID 25490446
- IRF4 (interferon regulatory factor 4): IntAct; PMID 27505670

Transcription factor: BCOR (BCL6 corepressor)
